Pyridoxine 5'-phosphate biosynthesis in Azobacteroides pseudotrichonymphae genomovar. CFP2

Class: Cofactor biosynthesis

Sub-pathway: pyridoxine 5'-phosphate from D-erythrose 4-phosphate
Step 3 of 5: Phosphoserine aminotransferase, gene serC (CFPG_221), UniProt B6YQL2, EC 2.6.1.52
  O-phospho-L-serine + 2-oxoglutarate = 3-phosphooxypyruvate + L-glutamate [RHEA:14329]
  4-(phosphooxy)-L-threonine + 2-oxoglutarate = (R)-3-hydroxy-2-oxo-4-phosphooxybutanoate + L-glutamate [RHEA:16573]
  Cofactors: pyridoxal 5'-phosphate
  Location: Cytoplasm
  Evidence for the pathway: by sequence model
